Curated chemical-gene interactions, Comparative Toxicogenomics Database
Organism: Sus scrofa

The compound results in increased expression of mRNA:
- DDIT3, HSPA5 (PMID 18799549)

The compound affects the activity of protein:
- AGT (PMID 21127344)

Compound: Indomethacin (MeSH D007213)
